Relations of Homo sapiens TUSC7 in Comparative Toxicogenomics Database, through Pathway Commons

TUSC7 is affected by 1-hydroxy-1-norresistomycin [PMID 29596799]; benzo[a]pyrene [PMID 27901495]; methotrexate [PMID 24449571]; valproic acid [PMID 29154799].